Compound: 1-Chloro-3-nitrobenzene
KEGG compound C19364

Properties:
* Formula: C6H4ClNO2
* Exact mass: 156.9931
* Mol weight: 157.55

Cross-references:
* CAS: 121-73-3
* PubChem: 124490036
* ChEBI: 82420
